# DDX20
Organism: Homo sapiens

Complexes listed under this subunit:
1. DDX20 x2 [PDB; PDB:3b7g, PDB:2oxc]
2. SMN complex (GEMIN5,4,3), SMN-independent intermediate: GEMIN4, GEMIN5, DDX20 [CORUM, Compleat, hu.MAP2; PMID 17640873]